MIBiG BGC0001056: zeamine, zeamine I, zeamine II, prezeamine and 1 more

Organism: Serratia plymuthica RVH1 (NCBI taxon 1006598)
Biosynthetic class: NRPS, Type I; PKS, Type I
Locus: HE995400.1. Evidence linking the locus to the compound: Knock-out studies; Enzymatic assays
Annotation: completeness complete, quality questionable.

Compounds
- zeamine: C49H104N6O4, 840.8119 Da; SMILES CCCCCC(N)CCCCCCCC(N)CCCCCCCC(N)CCCCCCCC(N)CCCCCCCC(O)CCNC(=O)CC(O)CC(O)C(N)C(C)C; bioactivity: antibacterial; database ids npatlas:NPA09575
- zeamine I: C47H100N6O3, 796.7857 Da; SMILES CCCCCC(N)CCCCCCCC(N)CCCCCCCC(N)CCCCCCCC(N)CCCCCCCC(O)CCNC(CC(O)C(N)C(C)C)=O; bioactivity: antibacterial
- zeamine II: C40H87N5O, 653.6911 Da; SMILES CCCCCC(N)CCCCCCCC(N)CCCCCCCC(N)CCCCCCCC(N)CCCCCCCC(O)CCN; bioactivity: antibacterial
- prezeamine: C71H133N15O13, 1404.0207 Da; SMILES CCCCCC(N)CCCCCCCC(N)CCCCCCCC(N)CCCCCCCC(N)CCCCCCCC(O)CCNC(CC(CC(O)C(C(C)C)NC(C(C1C)NC(C(NC(C(NC(C(NC(CC(C(O)=O)N)=O)CC2=CN=CN2)=O)CC(N1)=O)=O)CC(N)=O)=O)=O)O)=O; bioactivity: antibacterial
- prezeamine I: C69H129N15O12, 1359.9945 Da; SMILES CCCCCC(N)CCCCCCCC(N)CCCCCCCC(N)CCCCCCCC(N)CCCCCCCC(O)CCNC(CC(O)C(C(C)C)NC(C(C1C)NC(C(NC(C(NC(C(NC(CC(C(O)=O)N)=O)CC2=CN=CN2)=O)CC(N1)=O)=O)CC(N)=O)=O)=O)=O; bioactivity: antibacterial, surfactant

Genes, in cluster order
- zmn1 (CCM44321.1; 141 aa, + strand): hypothetical protein
- zmn2 (CCM44322.1; 170 aa, + strand): hypothetical protein
- zmn3 (CCM44323.1; 457 aa, + strand): putative pyridoxal-dependent decarboxylase. predicted role: biosynthetic, additional; domain order Beta_elim_lyase
- zmn4 (CCM44324.1; 217 aa, + strand): hypothetical protein
- zmn5 (CCM44325.1; 242 aa, - strand): Phosphopantetheinyl transferase. predicted role: biosynthetic, additional; domain order ACPS
- zmn6 (CCM44326.1; 306 aa, - strand): putative HlyD family secretion protein. predicted role: transport
- zmn7 (CCM44327.1; 239 aa, - strand): putative ABC transporter ATP-binding protein. predicted role: transport
- zmn8 (CCM44328.1; 388 aa, - strand): putative ABC transporter membrane protein
- zmn9 (CCM44329.1; 331 aa, + strand): hypothetical protein
- zmn10 (CCM44330.1; 2248 aa, + strand): Polyketide synthase. role: scaffold biosynthesis (shown by knock-out; other in vivo study); domain order PKS_KS(Enediyne-KS) - PKS_AT - PP-binding - PKS_KR - PKS_DH
- zmn11 (CCM44331.1; 1416 aa, + strand): Mixed fatty acid synthase-polyketide synthase. role: scaffold biosynthesis (shown by knock-out; other in vivo study); domain order PKS_KS(Hybrid-KS)
- zmn12 (CCM44332.1; 1010 aa, + strand): PfaD family protein. role: scaffold biosynthesis (shown by knock-out; other in vivo study); domain order Aminotran_3
- zmn13 (CCM44333.1; 255 aa, + strand): 3-oxoacyl-ACP reductase. role: scaffold biosynthesis (shown by knock-out); domain order PKS_KR
- zmn14 (CCM44334.1; 410 aa, + strand): Thioester reductase. role: scaffold biosynthesis (shown by knock-out; activity assay); domain order NAD_binding_4
- zmn15 (CCM44335.1; 259 aa, + strand): putative carbon-nitrogen hydrolase. predicted role: biosynthetic, additional
- zmn16 (CCM44336.1; 4169 aa, + strand): Nonribosomal peptide synthetase. role: scaffold biosynthesis (shown by knock-out); domain order AMP-binding - PCP - Condensation_LCL - AMP-binding - PCP - Condensation_LCL - AMP-binding - PCP - Epimerization - TIGR01720 - Condensation_DCL - AMP-binding - PCP
- zmn17 (CCM44337.1; 2180 aa, + strand): Nonribosomal peptide synthetase. role: scaffold biosynthesis (shown by knock-out); domain order Condensation_LCL - AMP-binding - PCP - Condensation_DCL - AMP-binding - PCP
- zmn18 (CCM44338.1; 1531 aa, + strand): Polyketide synthase. role: scaffold biosynthesis (shown by knock-out); domain order PKS_KS(Hybrid-KS) - PKS_AT - PKS_KR - PCP
- zmn19 (CCM44339.1; 439 aa, + strand): Condensation domain-containing protein. role: scaffold biosynthesis (shown by knock-out); domain order Condensation_LCL
- zmn20 (CCM44340.1; 314 aa, + strand): ABC transporter ATP-binding protein. role: transport
- zmn21 (CCM44341.1; 371 aa, + strand): ABC transporter permease. role: transport
- zmn22 (CCM44342.1; 345 aa, - strand): Acylpeptide hydrolase. role: activation / processing (shown by knock-out); domains PF00561, Peptidase_S9
- zmn23 (CCM44343.1; 106 aa, + strand): putative NifA subfamily transcriptional regulator. predicted role: regulatory

Assembly line
Module B0 on zmn16 (NRPS type1): condensation - adenylation selecting aspartic acid [Structure-based inference]
Module B1 on zmn16 (NRPS type1): condensation - adenylation selecting histidine [Structure-based inference [doi:10.1039/c4sc01927j]]
Module B2 on zmn16 (NRPS type1): condensation - adenylation selecting asparagine [Structure-based inference] - epimerase
Module B3 on zmn16 (NRPS type1): condensation - adenylation selecting asparagine [Structure-based inference]
Module B4 on zmn17 (NRPS type1): condensation - adenylation selecting threonine [Structure-based inference]
Module B5 on zmn17 (NRPS type1): condensation - adenylation selecting valine [Structure-based inference]
Module B6 on zmn18 (PKS modular): ketosynthase - acyltransferase - ketoreductase (stereochemistry B) - ACP. iterative

References: PMID 23349809, PMID 17258895, PMID 16997989, PMID 25452285, doi:10.1039/C4SC01927J, doi:10.1039/c4sc01927j